PLDs participate in immunity
Phospholipase D: emerging therapeutic targets in signaling, metabolism, and immune-oncology. Lin Tang, et al. Cell Commun Signal. 2026;24(NA). PMC12837048, F5

PLDs participate in immunity. PLD isoforms, particularly PLD1 and PLD2, serve as critical regulators of both innate and adaptive immunity. In adaptive immunity, PLDs can regulate the expression of MHC-II molecules and antigen presentation, activate the downstream signaling pathway of BCR, promote cell proliferation and antibody production in B cells. PLDs can regulate TCR signaling, regulate cell activity and function through mTOR pathway, and regulate cell proliferation and differentiation by binding to PIP3. For innate immunity, PLDs are involved in the adhesion, migration, and reactive oxygen species production of neutrophils. PLDs also play crucial regulatory roles in the adhesion, polarization, and inflammatory response of macrophages. Disruptions in PLDs function can lead to immune system disorders and are linked to various autoimmune diseases

Candidate Homo sapiens genes, from OCR of the figure and alias matching: PLD1, BCR, PLD2, APC, MTOR, JAK3
